mif (ZFIN:ZDB-GENE-080708-1)
GO-CAM causal activity model. Organism: Danio rerio.

Annotated activities:
- mif acts causally upstream of or within auditory receptor cell development [mutant phenotype: PMID 28928022]
- mif acts causally upstream of or within embryonic morphogenesis [mutant phenotype: PMID 18068224]
- mif acts causally upstream of or within inner ear development [genetic interaction: PMID 22210003]
- mif acts causally upstream of or within cell population proliferation [mutant phenotype: PMID 18068224]
- mif acts causally upstream of or within negative regulation of apoptotic process [genetic interaction: PMID 22210003]